Inhibition, NMDARs
Key event 195, AOP-Wiki

Level of organisation: Molecular
Cell type: neuron
Component: process NMDA glutamate receptor activity (GO:0004972), object NMDA selective glutamate receptor complex (GO:0017146), action decreased
Upstream events: Binding of antagonist, NMDA receptors
Downstream events: Decreased, Calcium influx; Aberrant, synaptic formation and plasticity
Taxa (evidence): human (high), rat (high), mouse (high)

Part of:
- Chronic binding of antagonist to N-methyl-D-aspartate receptors (NMDARs) during brain development leads to neurodegeneration with impairment in learning and memory in aging (AOP 12, as key event)
- Chronic binding of antagonist to N-methyl-D-aspartate receptors (NMDARs) during brain development induces impairment of learning and memory abilities (AOP 13, as key event)
- Estrogen antagonism leading to increased risk of autism-like behavior (AOP 522, as key event)

How it works:
Biological state: L-glutamate (Glu) is a neurotransmitter with important role in the regulation of brain development and maturation processes. Two major classes of Glu receptors, ionotropic and metabotropic, have been identified. Due to its physiological and pharmacological properties, Glu activates three classes of ionotropic receptors named: α-amino-3-hydroxy-5-methyl-4-isoazolepropionic acid (AMPA receptors), 2-carboxy-3-carboxymethyl-4-isopropenylpyrrolidine (kainate receptors) and N-methyl-D-aspartate (NMDA receptors, NMDARs), which transduce the postsynaptic signal. Ionotropic glutamate receptors are integral membrane proteins formed by four large subunits that compose a central ion channel pore. In case of NMDA receptors, two NR1 subunits are combined with either two NR2 (NR2A, NR2B, NR2C, NR2D) subunits and less commonly are assembled together with a combination of NR2 and NR3 (A, B) subunits (reviewed in Traynelis et al., 2010).
To be activated NMDA receptors require simultaneous binding of both glutamate to NR2 subunits and of glycine to either NR1 or NR3 subunits that provide the specific binding sites named extracellular ligand-binding domains (LBDs). Apart from LBDs, NMDA receptor subunits contain three more domains that are considered semiautonomous: 1) the extracellular amino-terminal domain that plays important role in assembly and trafficking of these receptors; 2) the transmembrane domain that is linked with LBD and contributes to the formation of the core of the ion channel and 3) the intracellular carboxyl-terminal domain that influences membrane targeting, stabilization, degradation and post-translation modifications.
Biological compartments: The genes of the NMDAR subunits are expressed in various tissues and are not only restricted to the nervous system. The level of expression of these receptors in neuronal and non-neuronal cells depends on: transcription, chromatin remodelling, mRNA levels, translation, stabilization of the protein, receptor assembly and trafficking, energy metabolism and numerous environmental stimuli (reviewed in Traynelis et al., 2010).
In hippocampus region of the brain, NR2A and NR2B are the most abundant NR2 family subunits. NR2A-containing NMDARs are mostly expressed synaptically, while NR2B-containing NMDARs are found both synaptically and extrasynaptically (Tovar and Westbrook, 1999).
General role in biology: NMDA receptors, when compared to the other Glu receptors, are characterized by higher affinity for Glu, slower activation and desensitisation kinetics, higher permeability for calcium (Ca2+) and susceptibility to potential-dependent blockage by magnesium ions (Mg2+). NMDA receptors are involved in fast excitatory synaptic transmission and neuronal plasticity in the central nervous system (CNS).
Functions of NMDA receptors:
1. They are involved in cell signalling events converting environmental stimuli to genetic changes by regulating gene transcription and epigenetic modifications in neuronal cells (Cohen and Greenberg, 2008).
2. In NMDA receptors, the ion channel is blocked by extracellular Mg2+ and Zn2+ ions, allowing the flow of Na+ and Ca2+ ions into the cell and K+ out of the cell which is voltage-dependent. Ca2+ flux through the NMDA receptor is considered to play a critical role in pre- and post-synaptic plasticity, a cellular mechanism important for learning and memory (Barria and Malinow, 2002).
3. The NMDA receptors have been shown to play an essential role in the strengthening of synapses and neuronal differentiation, through long-term potentiation (LTP), and the weakening of synapses, through long-term depression (LTD). All these processes are implicated in the memory and learning function (Barria and Malinow, 2002).

How it is measured or detected:
Methods that have been previously reviewed and approved by a recognized authority should be included in the Overview section above.
All other methods, including those well established in the published literature, should be described here.
Consider the following criteria when describing each method:
1. Is the assay fit for purpose?
2. Is the assay directly or indirectly (i.e. a surrogate) related to a key event relevant to the final
adverse effect in question?
3. Is the assay repeatable?
4. Is the assay reproducible?
No OECD methods are available to measure the activation state of NMDA receptors.
The measurement of the activation or the inhibition of NMDA receptors is done indirectly by recording the individual ion channels that are selective to Na+, K+ and Ca+2 by the patch clamp technique. This method relies on lack of measurable ion flux when NMDA ion channel is closed, whereas constant channel specific conductance is recorded at the open state of the receptor (Blanke and VanDongen, 2009). Furthermore, this method is based on the prediction that activation or inhibition of an ion channel results from an increase in the probability of being in the open or close state, respectively.
The whole-cell patch clamp recording techniques have also been used to study synaptically-evoked NMDA receptor-mediated excitatory or inhibitory postsynaptic currents (EPSCs and IPSCs, respectively) in brain slices and neuronal cells, allowing the evaluation of the activated or inhibited state of the receptor (Ogdon and Stanfield, 2009; Zhao et al., 2009).
Microelectrode array (MEA) recordings are used to measure electrical activity in cultured neurons in response to NMDA receptor activation or inactivation (Keefer et al., 2001, Gramowski et al., 2000 and Gopal, 2003; Johnstone et al., 2010). MEAs can also be applied in higher throughput platforms to facilitate screening of numerous chemical compounds based on electrical activity measurements (McConnell et al., 2012).

Taxonomic applicability:
The cellular expression of the NMDAR subunits has been studied in both adult human cortex and hippocampus (Scherzer et al., 1998) as well as during the development of the human hippocampal formation (Law et al., 2003). The whole-cell patch clamp recording techniques have been used in NMDA receptors expressed in human TsA cells (derivative of the human embryonic kidney cell line HEK-293) (Ludolph et al., 2010). Cell-attached single-channel recordings of NMDA channels has been carried out in human dentate gyrus granule cells acutely dissociated from slices prepared from hippocampi surgically removed from human patients (Lieberman and Mody, 1999).
It is important to note that in invertebrates the glutamatergic synaptic transmission has inhibitory and not excitatory role like in vertebrates. This type of neurotransmission is mediated by glutamate-gated chloride channels that are members of the ‘cys-loop’ ligand-gated anion channel superfamily found only in invertebrates. The subunits of glutamate-activated chloride channel have been isolated from C. elegans and from Drosophila (Blanke and VanDongen, 2009).

References:
Barria A, Malinow R. (2002) Subunit-specific NMDA receptor trafficking to synapses. Neuron 35: 345-353.
Blanke ML, VanDongen AMJ. (2009) Activation Mechanisms of the NMDA Receptor. In: Van Dongen AM, editor. Biology of the NMDA Receptor. Boca Raton (FL): CRC Press; Chapter 13. Available from: http://www.ncbi.nlm.nih.gov/books/NBK5274/
Cohen S, Greenberg ME. (2008) Communication between the synapse and the nucleus in neuronal development, plasticity, and disease. Ann Rev Cell Dev Biol 24: 183-209.
Gopal K. (2003) Neurotoxic effects of mercury on auditory cortex networks growing on microelectrode arrays: a preliminary analysis. Neurotoxicol Teratol. 25: 69-76.
Gramowski A, Schiffmann D, Gross GW. (2000) Quantification of acute neurotoxic effects of trimethyltin using neuronal networks cultures on microelectrode arrays. Neurotoxicology 21: 331-342.
Johnstone AFM, Gross GW, Weiss D, Schroeder O, Shafer TJ. (2010). Use of microelectrode arrays for neurotoxicity testing in the 21st century Neurotoxicology 31: 331-350.
Keefer E, Norton S, Boyle N, Talesa V, Gross G. (2001) Acute toxicity screening of novel AChE inhibitors using neuronal networks on microelectrode arrays. Neurotoxicology 22: 3-12.
Law AJ, Weickert CS, Webster MJ, Herman MM, Kleinman JE, Harrison PJ. (2003) Expression of NMDA receptor NR1, NR2A and NR2B subunit mRNAs during development of the human hippocampal formation. Eur J Neurosci. 18: 1197-1205.
Lieberman DN, Mody I. (1999) Properties of single NMDA receptor channels in human dentate gyrus granule cells. J Physiol. 518: 55-70.
Ludolph AG, Udvardi PT, Schaz U, Henes C, Adolph O, Weigt HU, Fegert JM, Boeckers TM, Föhr KJ. (2010) Atomoxetine acts as an NMDA receptor blocker in clinically relevant concentrations. Br J Pharmacol. 160: 283-291.
McConnell ER, McClain MA, Ross J, LeFew WR, Shafer TJ (2012). Evaluation of multi-well microelectrode arrays for neurotoxicity screening using a chemical training set Neurotoxicology 33: 1048-1057.
Ogdon D, Stanfield P. (2009) Patch clamp techniques for single channel and whole-cell recording. Chapter 4, pages 53-78. http://www.utdallas.edu/~tres/microelectrode/microelectrodes_ch04.pdf
Scherzer CR, Landwehrmeyer GB, Kerner JA, Counihan TJ, Kosinski CM, Standaert DG, Daggett LP, Veliçelebi G, Penney JB, Young AB. (1998) Expression of N-methyl-D-aspartate receptor subunit mRNAs in the human brain: hippocampus and cortex. J Comp Neurol. 390: 75-90.
Tovar KR, Westbrook GL. (1999) The incorporation of NMDA receptors with a distinct subunit composition at nascent hippocampal synapses in vitro. J Neurosci. 19: 4180–4188.
Traynelis S, Wollmuth LP, McBain CJ, Menniti FS, Vance KM, Ogden KK, Hansen KB, Yuan H, Myers SJ, Dingledine R. (2010) Glutamate receptor ion channels: structure, regulation, and function. Pharmacol Rev. 62: 405-496.
Zhao Y, Inayat S, Dikin DA, Singer JH, Ruoff RS, Troy JB. (2009) Patch clamp technique: review of the current state of the art and potential contributions from Nanoengineering. Proc. IMechE 222, Part N: J. Nanoengineering and Nanosystems 149. DOI: 10.1243/17403499JNN149